MNXR118108: RXN-9263

Reaction: S-adenosyl-L-homocysteine (MNXM1102167) + H(+) (MNXM1) + scopoletin (MNXM3357) = S-adenosyl-L-methionine (MNXM1363767) + esculetin (MNXM8593)
Mass and charge balanced.
EC numbers: 2.1.1; 2.1.1.-

The same reaction in each source database:
- KEGG R12844: S-Adenosyl-L-methionine + Esculetin <=> S-Adenosyl-L-homocysteine + Scopoletin
- MetaCyc RXN-13473: S-adenosyl-L-methionine + esculetin => scopoletin + S-adenosyl-L-homocysteine + H+
- Rhea 68948: esculetin + S-adenosyl-L-methionine = scopoletin + S-adenosyl-L-homocysteine + H(+)
- ModelSEED rxn32667 (RXN-9263; rxn1390_x): S-Adenosyl-L-methionine + Esculetin = S-Adenosyl-homocysteine + H+ + Scopoletin
- ModelSEED rxn32675 (RXN-9263; rxn1390_m): S-Adenosyl-L-methionine + Esculetin = S-Adenosyl-homocysteine + H+ + Scopoletin
- ModelSEED rxn32678 (RXN-9263; rxn1390_c): S-Adenosyl-L-methionine + Esculetin = S-Adenosyl-homocysteine + H+ + Scopoletin
